Pyruvate metabolism in Cricetulus griseus
Subsystem of iCHOv1_DG44, a genome-scale metabolic model of Cricetulus griseus. It holds 19 reactions and 28 genes.
The model file names no subsystems; reactions are grouped by the subsystem or pathway that their identifiers have in BiGG, VMH, KEGG or MetaCyc, so a group may be only a fragment of its pathway.

1. Glycine cleavage complex  lipoamide   mitochondrial (GCC2cm), EC 1.8.1.4
   Dihydrolipoamide + Nicotinamide adenine dinucleotide <-> H+ + Lipoamide + Nicotinamide adenine dinucleotide - reduced  (mitochondria)
   Genes: Dld and (Gcsh or LOC100756550)
   Rhea 33059, 33060; KEGG R01698; MetaNetX MNXR100066

2. Alcohol dehydrogenase (ethanol) (ALCD2x), EC 1.1.1.71, 1.1.1.1
   Ethanol + Nicotinamide adenine dinucleotide -> Acetaldehyde + H+ + Nicotinamide adenine dinucleotide - reduced  (cytosol)
   Genes: LOC100767061 or LOC100767633 or (LOC100760081 and LOC100756617) or LOC100756617 or LOC100760081
   Rhea 25292, 25290; KEGG R00754; MetaNetX MNXR95725

3. Alcohol dehydrogenase (D-1,2-propanediol) (ALCD21_D), EC 1.1.1.77
   (R)-Propane-1,2-diol + Nicotinamide adenine dinucleotide -> H+ + D-Lactaldehyde + Nicotinamide adenine dinucleotide - reduced  (cytosol)
   Genes: LOC100767633 or LOC100756617 or LOC100760081 or LOC100767061 or Adh7 or Adh5 or Adhfe1 or LOC100773005
   Rhea 23872, 23874; KEGG R03080; MetaNetX MNXR95713

4. Alcohol dehydrogenase (D-lactaldehyde) (ALCD22_D)
   D-Lactaldehyde + Nicotinamide adenine dinucleotide -> H+ + Methylglyoxal + Nicotinamide adenine dinucleotide - reduced  (cytosol)
   Genes: LOC100767633 or LOC100756617 or LOC100760081 or LOC100767061 or Adh7 or Adh5 or Adhfe1 or LOC100773005

5. Lactaldehyde dehydrogenase (LCADi_D), EC 1.2.1.3, 1.2.1.23
   H2O + D-Lactaldehyde + Nicotinamide adenine dinucleotide -> 2 H+ + D-Lactate + Nicotinamide adenine dinucleotide - reduced  (cytosol)
   Genes: LOC100756470 or Aldh1a3 or LOC100755596 or LOC100757658 or LOC100757371 or Aldh7a1 or Aldh9a1 or Aldh3b2 or Aldh1a2
   KEGG R01735; MetaNetX MNXR101019

6. D-Lactaldehyde NAD+ oxidoreductase (glutathione-formylating) (LALDO)
   Reduced glutathione + D-Lactaldehyde + Nicotinamide adenine dinucleotide <-> H+ + (R)-S-Lactoylglutathione + Nicotinamide adenine dinucleotide - reduced  (cytosol)
   Genes: Adh5
   KEGG R03082; MetaNetX MNXR101009

7. Alcohol dehydrogenase (L-lactaldehyde) (ALCD22_L), EC 1.1.1.6, 1.1.1.21, 1.1.1.78
   L-Lactaldehyde + Nicotinamide adenine dinucleotide -> H+ + Methylglyoxal + Nicotinamide adenine dinucleotide - reduced  (cytosol)
   Genes: LOC100767633 or LOC100756617 or LOC100760081 or LOC100767061 or Adh7 or Adh5 or Adhfe1 or LOC100773005
   KEGG R02531, R10715; MetaNetX MNXR95715

8. Malic enzyme  NADP   mitochondrial (ME2m), EC 1.1.1.40
   L-Malate + Nicotinamide adenine dinucleotide phosphate -> CO2 + Nicotinamide adenine dinucleotide phosphate - reduced + Pyruvate  (mitochondria)
   Genes: Me3 or Me2
   Rhea 18255, 18256; KEGG R00216; MetaNetX MNXR101443

9. L alanine transaminase  mitochondrial (ALATA_Lm), EC 2.6.1.2
   2-Oxoglutarate + L-Alanine <-> L-Glutamate + Pyruvate  (mitochondria)
   Rhea 19453, 19455; KEGG R00258; MetaNetX MNXR95698

10. Methyglyoxylate synthase 2 (from g3p) (MGSA2)
   Glyceraldehyde 3-phosphate -> Methylglyoxal + Phosphate  (cytosol)
   Genes: none (spontaneous)
   MetaNetX MNXR101552

11. Acetyl-CoA synthetase (ACS), EC 6.2.1.1
   Acetate + ATP + Coenzyme A -> Acetyl-CoA + AMP + Diphosphate  (cytosol)
   Genes: Aacs or Acss2
   Rhea 23179, 23178; KEGG R00235; MetaNetX MNXR95413

12. Acetone monooxygenase (ACTNMO)
   Acetone + H+ + Nicotinamide adenine dinucleotide phosphate - reduced + O2 -> Acetol cytosol + H2O + Nicotinamide adenine dinucleotide phosphate  (cytosol)
   Genes: LOC100765891
   MetaNetX MNXR95423

13. Acetol monooxygenase (ACTLMO)
   Acetol cytosol + H+ + Nicotinamide adenine dinucleotide phosphate - reduced + O2 -> 2 H2O + Methylglyoxal + Nicotinamide adenine dinucleotide phosphate  (cytosol)
   Genes: LOC100765891
   MetaNetX MNXR95422

14. Aldose reductase (acetol) (ALR3)
   Acetol cytosol + H+ + Nicotinamide adenine dinucleotide phosphate - reduced -> (S)-Propane-1,2-diol + Nicotinamide adenine dinucleotide phosphate  (cytosol)
   Genes: LOC100751755 or Akr1b1 or Akr1a1
   MetaNetX MNXR95789

15. Malic enzyme  NAD   mitochondrial (ME1m), EC 1.1.1.38, 1.1.1.39
   L-Malate + Nicotinamide adenine dinucleotide -> CO2 + Nicotinamide adenine dinucleotide - reduced + Pyruvate  (mitochondria)
   Genes: Me2
   Rhea 12655, 12654; KEGG R00214; MetaNetX MNXR101446

16. Acetyl CoA hydrolase  mitochondrial  irreversible (ACOAHim), EC 3.1.2.1
   Acetyl-CoA + H2O -> Acetate + Coenzyme A + H+  (mitochondria)
   Rhea 20292, 20290; KEGG R00227; MetaNetX MNXR95363

17. Acetate:CoA ligase (AMP-forming) Pyruvate metabolism EC:6.2.1.1 (r0097)
   Acetate + ATP + H+ -> Acetyl adenylate + Diphosphate  (cytosol)
   KEGG R00316; MetaNetX MNXR105307

18. Acetyl adenylate:CoA ligase (AMP-forming) Pyruvate metabolism EC:6.2.1.1 (r0068)
   Acetyl adenylate + Coenzyme A -> Acetyl-CoA + AMP + H+  (cytosol)
   KEGG R00236; MetaNetX MNXR105304

19. Transport reaction (r0818)
   DUMP [mitochondria] -> DUMP [cytosol]
   MetaNetX MNXR97813

Genes: Dld, Gcsh, LOC100756550, LOC100767061, LOC100767633, LOC100760081, LOC100756617, Adh7, Adh5, Adhfe1, LOC100773005, LOC100756470, Aldh1a3, LOC100755596, LOC100757658, LOC100757371, Aldh7a1, Aldh9a1, Aldh3b2, Aldh1a2, Me3, Me2, Aacs, Acss2, LOC100765891, LOC100751755, Akr1b1, Akr1a1